(GlcA4Me)1 (LRha)3
KEGG glycan G08803

## Properties
* Mass: 646.6
* Composition: (GlcA4Me)1 (LRha)3

## Cross-references
* CCSD
* GlyTouCan: G91544RG
* JCGGDB: JCGG-STR014267
